Candidate Homo sapiens genes, from OCR of the figure and alias matching: HOTAIR, DRAM2, BAX, STAT3, NEK6, MEG3, MIR128-1, MIR1281, FOXO3, LNX1

Caption: Strategy of non-coding RNA regulating apoptosis pathway in M. tuberculosis infected cells. (A) MiR-155 and miR223 inhibit apoptosis by targeting FOXO3, miR-1281 inhibited apoptosis by targeting cyclophilin-d, miRNA-143 and miRNA-365 inhibit apoptosis by differentially targeting c-Maf, Bach-1, and Elmo-1. MiR-20a-5p negatively modulating Bim expression in a JNK2-dependent manner. MiR-125b-5p target DRAM2 to promot apoptosis, miR-325-3p targets LNX1 (the E3 ubiquitin ligase of NEK6), leading to abnormal accumulation of NEK6, which in turn activates the STAT3 signaling pathway. At the same time, potential ceRNAs are also flagged here. lincRNA-EPS inhibited apoptosis and enhanced autophagy by activating the JNK/MAPK signaling pathway. PCED1B-AS1 can directly bind to miR-155 to reduce the rate of apoptosis. LncRNA MEG3 can control miR-145-5p expression and regulate macrophage proliferation. The mechanism of action of ceRNA needs to be further studied and verified. (B) The apoptotic cells present antigen to DCs to trigger T-cell immunity. MiR-381-3p mediate the reduction of CD1c expression, thereby inhibiting T cell immune responses to M. tuberculosis. MiR-21 promotes the apoptosis of DCs by targeting Bcl-2, and inhibits IL-12 production by targeting IL-12p35, weakening the T-cell response to M. tuberculosis. Direct stimulatory modification; Direct inhibitory modification; Tentative stimulatory modification; Tentative inhibitory modification.
Paper: The Roles of Host Noncoding RNAs in Mycobacterium tuberculosis Infection. Li Wei, et al. Front Immunol. 2021;12:664787. PMC8170620, F2
Pathway figure: Roles of Host Noncoding RNAs in Mycobacterium tuberculosis Infection
